anthranilate 3-monooxygenase (FAD)
EC 1.14.14.8
Class: Oxidoreductases > Acting on paired donors, with incorporation or reduction of molecular oxygen > With reduced flavin or flavoprotein as one donor, and incorporation of one atom of oxygen into the other donor
Systematic name: anthranilate,FADH2:oxygen oxidoreductase (3-hydroxylating)
Also called: anthranilate 3-hydroxylase; anthranilate hydroxylase

Reaction:
  anthranilate + FADH2 + O2 = 3-hydroxyanthranilate + FAD + H2O

Reactions in KEGG:
  Anthranilate + FADH2 + Oxygen <=> 3-Hydroxyanthranilate + FAD + H2O (R09517)

Substrates:
  anthranilate; FADH2; O2

Products:
  3-hydroxyanthranilate; FAD; H2O

Pathways:
  Tryptophan metabolism (map00380)
  Metabolic pathways (map01100)

Comment:
  This enzyme, isolated from the bacterium Geobacillus thermodenitrificans, participates in the pathway of tryptophan degradation. The enzyme is part of a system that also includes a bifunctional riboflavin kinase/FMN adenylyltransferase and an FAD reductase, which ensures ample supply of FAD to the monooxygenase.

Orthologs:
  anthranilate 3-monooxygenase (FAD) / 4-hydroxyphenylacetate 3-monooxygenase (K16901)

History:
  EC 1.14.14.8 created 2010

References:
  Liu X et al. Characterization of the anthranilate degradation pathway in Geobacillus thermodenitrificans NG80-2. Microbiology 156:589-95 (2010) PMID:19942660
